Curated chemical-gene interactions, Comparative Toxicogenomics Database
Organism: Homo sapiens

The compound results in decreased expression of protein:
- CDH2, GRB2, MMP1, NFKBIA, PLAU, RELA, RHOA, SOS1, VEGFA (PMID 30578657)
- ABCC5, AKR1B10, HMOX1, NFE2L2 (PMID 23994249)
- MMP10, SNAI1, SNAI2, VIM (PMID 24122885)
- CCNB1 (PMID 18331776)
- XIAP (PMID 16215670)

The compound results in increased expression of mRNA:
- CXCL8, EDN1, IL6, PTGS2, VCAM1 (PMID 18457675)
- GADD45B, SFN, TP53I3 (PMID 18331776)
- GREB1, MYBL1, SGK1 (PMID 33405908)
- EPO, HIF1A (PMID 37348668)
- ABCG2 (PMID 17077187)
- CDKN1A (PMID 19397994)
- CYP1A1 (PMID 20816778)
- CYP2B6 (PMID 25625231)
- UGT1A1 (PMID 10950852)
- UTRN (PMID 22028826)

The compound results in decreased expression of mRNA:
- ABCG2, FADS2, HLA-DRA, IL15, IL1B, IL1R1, IL6, PPARA, SC5D, SCD (PMID 20816778)
- ABCC5, AKR1B10, HMOX1, NFE2L2 (PMID 23994249)
- CCNB1, CDKN2C, FBP1, PSCA (PMID 18331776)

The compound results in increased expression of protein:
- GADD45B, SFN, TP53I3, TP63, TP73 (PMID 18331776)
- ABCB1, ABCC2, ABCG2 (PMID 20457140)
- FN1, LAMB2 (PMID 26408079)
- CDH1 (PMID 24122885)
- CDKN1A (PMID 19397994)
- CYP1A1 (PMID 16972788)
- HIF1A (PMID 37348668)
- UGT1A1 (PMID 10950852)

The compound results in decreased activity of protein:
- ABCB1, ABCC2, ABCG2 (PMID 20457140)
- CYP19A1 (PMID 10403137)
- CYP1A1 (PMID 21053930)
- CYP1A2 (PMID 20806393)
- CYP1B1 (PMID 21482471)
- MMP2 (PMID 30578657)
- PGD (PMID 25130191)
- TBK1 (PMID 19426678)

The compound results in increased cleavage of protein:
- CASP3, CASP9 (PMID 18331776)
- CASP8 (PMID 25770930)
- PARP1 (PMID 18455702)

The compound affects the activity of protein:
- ABCB1 (PMID 15796199)
- AHR (PMID 19286049)
- TP53 (PMID 35435491)

The compound results in decreased phosphorylation of protein:
- JUN, PTK2 (PMID 30578657)
- AKT1 (PMID 18455702)

The compound results in increased activity of protein:
- CYP1A1 (PMID 19766177)
- CYP3A4 (PMID 31756459)
- RELA (PMID 18457675)

The compound binds to protein:
- ESR2 (PMID 12224631)
- SHBG (PMID 25349334)

The compound results in increased phosphorylation of protein:
- MAPK1, MAPK3 (PMID 25770930)

The compound results in increased degradation of protein:
- PLCG1 (PMID 16215670)
- TP53 (PMID 14634213)

The compound affects the localization of protein:
- NR1I3 (PMID 25625231)

The compound results in increased susceptibility to protein:
- TNFSF10 (PMID 21195158)

The compound results in increased expression of:
- UGT1A1 (PMID 16003560)

Interactions in context:
- [the compound results in decreased activity of ABCB1 protein] which results in decreased export of Topotecan (PMID 20457140)
- ABCC1 protein affects the reaction [the compound results in increased transport of Glutathione] (PMID 21856323)
- the compound inhibits the reaction [ABCC2 protein affects the export of ochratoxin A] (PMID 15955639)
- [the compound results in decreased activity of ABCC2 protein] which results in decreased export of Topotecan (PMID 20457140)
- ABCC3 protein affects the reaction [the compound results in increased transport of Glutathione] (PMID 21856323)
- ABCC5 protein affects the reaction [the compound results in increased transport of Glutathione] (PMID 21856323)
- the compound inhibits the reaction [ABCG2 protein results in increased secretion of Mitoxantrone] (PMID 17093006)
- the compound inhibits the reaction [ABCG2 protein results in increased transport of Nitrofurantoin] (PMID 17093006)
- [the compound results in decreased activity of ABCG2 protein] which results in decreased export of Topotecan (PMID 20457140)
- the compound binds to and results in increased activity of AHR protein (PMID 14644660, 16972788)
- [the compound co-treated with Methylcholanthrene] affects the activity of AHR protein (PMID 19286049)
- [the compound co-treated with Tetrachlorodibenzodioxin] affects the activity of AHR protein (PMID 19286049)
- the compound inhibits the reaction [AHR protein binds to CYP1A1 promoter] (PMID 17256720)
- the compound inhibits the reaction [AHR protein binds to UGT1A1 promoter] (PMID 17256720)
- the compound inhibits the reaction [Tetrachlorodibenzodioxin binds to AHR protein] (PMID 17256720)
- the compound promotes the reaction [AHR protein binds to CYP1A1 promoter] (PMID 16972788)
- BCL2 protein inhibits the reaction [the compound results in decreased phosphorylation of and results in decreased activity of AKT1 protein] (PMID 16215670)
- the compound inhibits the reaction [AKT1 protein results in increased expression of MMP10 protein] (PMID 24122885)
- the compound inhibits the reaction [AKT1 protein results in increased expression of SNAI1 protein] (PMID 24122885)
- the compound results in decreased phosphorylation of and results in decreased activity of AKT1 protein (PMID 16215670)
- the compound promotes the reaction [ARNT protein binds to CYP1A1 promoter] (PMID 16972788)
- [Cisplatin co-treated with the compound] results in increased expression of BAX protein (PMID 25770930)
- BCL2 protein inhibits the reaction [the compound results in decreased expression of XIAP protein] (PMID 16215670)
- BCL2 protein inhibits the reaction [the compound results in increased cleavage of and results in increased activity of CASP3 protein] (PMID 16215670)
- BCL2 protein inhibits the reaction [the compound results in increased degradation of PLCG1 protein] (PMID 16215670)
- BCL2 protein results in decreased susceptibility to the compound (PMID 16215670)
- the compound inhibits the reaction [Cisplatin results in increased expression of BCL2 protein] (PMID 25770930)
- the compound inhibits the reaction [[Calcimycin co-treated with Tetradecanoylphorbol Acetate] results in increased activity of CASP1 protein] (PMID 21515303)
- benzyloxycarbonyl-valyl-alanyl-aspartic acid analog inhibits the reaction [[Cisplatin co-treated with the compound] results in increased cleavage of CASP3 protein] (PMID 25770930)
- the compound inhibits the reaction [Topotecan results in increased activity of CASP3 protein] (PMID 20457140)
- the compound promotes the reaction [TNFSF10 protein results in increased degradation of CASP3 protein] (PMID 21195158)
- the compound results in increased cleavage of and results in increased activity of CASP3 protein (PMID 16215670)
- [Cisplatin co-treated with the compound] results in increased cleavage of CASP3 protein (PMID 25770930)
- the compound inhibits the reaction [Topotecan results in increased activity of CASP8 protein] (PMID 20457140)
- the compound promotes the reaction [TNFSF10 protein results in increased degradation of CASP8 protein] (PMID 21195158)
- [Cisplatin co-treated with the compound] results in increased cleavage of CASP8 protein (PMID 25770930)
- [Cisplatin co-treated with the compound] results in increased cleavage of CASP9 protein (PMID 25770930)
- the compound inhibits the reaction [Topotecan results in increased cleavage of CTNNB1 protein] (PMID 20457140)
- the compound inhibits the reaction [IL1B protein results in increased secretion of CXCL8 protein] (PMID 18377686)
- the compound binds to and results in decreased activity of CYP19A1 protein (PMID 9435150)
- the compound inhibits the reaction [CYP1A1 results in increased activity of Benzo(a)pyrene] (PMID 11752233)
- the compound inhibits the reaction [Tetrachlorodibenzodioxin results in increased activity of CYP1A1 protein] (PMID 19766177)
- the compound inhibits the reaction [Tetrachlorodibenzodioxin results in increased expression of CYP1A1 mRNA] (PMID 17012224)
- the compound promotes the reaction [ESR1 protein binds to CYP1A1 promoter] (PMID 16972788)
- CYP1A1 protein results in increased metabolism of the compound (PMID 19666078)
- [CYP1A1 protein results in increased metabolism of the compound] which results in increased chemical synthesis of baicalein (PMID 19666078)
- CYP1A1 protein results in increased oxidation of the compound (PMID 30964977)
- CYP1A2 protein results in increased metabolism of the compound (PMID 19666078)
- [CYP1A2 protein results in increased metabolism of the compound] which results in increased chemical synthesis of baicalein (PMID 19666078)
- CYP1A2 protein results in increased oxidation of the compound (PMID 30964977)
- the compound binds to and results in decreased activity of CYP1B1 protein (PMID 21053930)
- CYP1B1 protein alternative form results in increased oxidation of the compound (PMID 30964977)
- CYP1B1 protein results in increased metabolism of the compound (PMID 19666078)
- [CYP1B1 protein results in increased metabolism of the compound] which results in increased chemical synthesis of baicalein (PMID 19666078)
- CYP2A13 protein results in increased oxidation of the compound (PMID 30964977)
- [CYP2A6 protein co-treated with POR protein] results in increased oxidation of the compound (PMID 30964977)
- the compound inhibits the reaction [CYP2C9 protein results in increased hydroxylation of Flurbiprofen] (PMID 21053930)
- the compound binds to and results in decreased activity of CYP3A4 protein (PMID 21053930)
- the compound inhibits the reaction [Calcitriol results in increased activity of CYP3A4 protein] (PMID 19766177)
- [the compound results in increased activity of CYP3A4 protein] which results in increased metabolism of Midazolam (PMID 31756459)
- [[the compound results in increased activity of CYP3A4 protein] which results in increased metabolism of Midazolam] which results in increased chemical synthesis of 1-hydroxymethylmidazolam (PMID 31756459)
- the compound inhibits the reaction [EGF protein results in increased phosphorylation of EGFR protein] (PMID 25625231)
- the compound inhibits the reaction [EGF protein results in increased phosphorylation of ELK1 protein] (PMID 25625231)
- the compound binds to and results in increased activity of ESR1 protein (PMID 16972788, 29162470, 33049310)
- the compound promotes the reaction [ESR1 protein binds to TFF1 promoter] (PMID 16972788)
- the compound binds to and results in increased activity of ESR2 protein (PMID 33049310, 9751507)
- the compound inhibits the reaction [TNF protein results in increased activity of [FOS protein binds to JUN protein]] (PMID 15322261)
- Fulvestrant inhibits the reaction [the compound results in increased expression of GREB1 mRNA] (PMID 33405908)
- the compound results in decreased degradation of and results in increased expression of HIF1A protein modified form (PMID 37348668)
- the compound inhibits the reaction [Hydrogen Peroxide results in decreased expression of HNF4A mRNA] (PMID 32220030)
- the compound inhibits the reaction [Hydrogen Peroxide results in increased phosphorylation of HNF4A protein] (PMID 32220030)
- the compound inhibits the reaction [TNF protein results in increased expression of ICAM1 mRNA] (PMID 15322261)
- the compound inhibits the reaction [TNF protein results in increased expression of ICAM1 protein] (PMID 15322261, 16987811)
- the compound inhibits the reaction [nickel chloride results in increased phosphorylation of IKBKB protein] (PMID 30016632)
- the compound inhibits the reaction [nickel chloride results in increased expression of IL10 protein] (PMID 30016632)
- the compound inhibits the reaction [[Calcimycin co-treated with Tetradecanoylphorbol Acetate] results in increased expression of IL1B mRNA] (PMID 21515303)
- the compound inhibits the reaction [IL1B protein results in increased phosphorylation of NFKBIA protein] (PMID 18377686)
- the compound inhibits the reaction [Lipopolysaccharides results in increased expression of IL1B mRNA] (PMID 34774662)
- the compound inhibits the reaction [nickel chloride results in increased expression of IL1B protein] (PMID 30016632)
- the compound inhibits the reaction [[Calcimycin co-treated with Tetradecanoylphorbol Acetate] results in increased expression of IL4 mRNA] (PMID 21515303)
- the compound inhibits the reaction [[Calcimycin co-treated with Tetradecanoylphorbol Acetate] results in increased expression of IL6 mRNA] (PMID 21515303)
- the compound inhibits the reaction [nickel chloride results in increased expression of IL6 protein] (PMID 30016632)
- the compound inhibits the reaction [TNF protein results in increased expression of JUN mRNA] (PMID 15322261)
- [the compound co-treated with Cisplatin] results in increased phosphorylation of MAPK1 protein (PMID 25770930)
- [the compound co-treated with Cisplatin] results in increased phosphorylation of MAPK3 protein (PMID 25770930)
- the compound results in decreased expression of and results in decreased activity of MMP2 protein (PMID 26408079)
- the compound inhibits the reaction [nickel chloride results in increased expression of and results in increased activity of MMP9 protein] (PMID 30016632)
- Fulvestrant inhibits the reaction [the compound results in increased expression of MYBL1 mRNA] (PMID 33405908)
- the compound inhibits the reaction [nickel chloride results in increased expression of MYD88 mRNA] (PMID 30016632)
- the compound inhibits the reaction [nickel chloride results in increased expression of MYD88 protein] (PMID 30016632)
- the compound inhibits the reaction [NFE2L2 protein results in decreased susceptibility to Doxorubicin] (PMID 23994249)
- the compound inhibits the reaction [[Calcimycin co-treated with Tetradecanoylphorbol Acetate] results in increased degradation of NFKBIA protein] (PMID 21515303)
- the compound inhibits the reaction [nickel chloride results in increased phosphorylation of NFKBIA protein] (PMID 30016632)
- the compound inhibits the reaction [Lipopolysaccharides results in increased expression of NOS2 mRNA] (PMID 34774662)
- the compound inhibits the reaction [pregna-4,17-diene-3,16-dione results in decreased activity of NR1H4 protein] (PMID 25257666)
- the compound binds to and results in increased activity of NR1I2 protein (PMID 33049310)
- benzyloxycarbonyl-valyl-alanyl-aspartic acid analog inhibits the reaction [[Cisplatin co-treated with the compound] results in increased cleavage of PARP1 protein] (PMID 25770930)
- [Cisplatin co-treated with the compound] results in increased cleavage of PARP1 protein (PMID 25770930)
- the compound binds to and results in increased activity of PPARG protein (PMID 33049310)
- Acetylcysteine inhibits the reaction [the compound results in increased activity of RELA protein] (PMID 18457675)
- the compound inhibits the reaction [[Calcimycin co-treated with Tetradecanoylphorbol Acetate] affects the localization of RELA protein] (PMID 21515303)
- the compound inhibits the reaction [nickel chloride affects the localization of RELA protein] (PMID 30016632)
- SB 203580 inhibits the reaction [the compound results in increased activity of RELA protein] (PMID 18457675)
- the compound inhibits the reaction [TNF protein results in increased expression of SELE protein] (PMID 16987811)
- Fulvestrant inhibits the reaction [the compound results in increased expression of SGK1 mRNA] (PMID 33405908)
- SULT1A1 protein SNP results in increased sulfation of the compound (PMID 17293380)
- SULT1E1 protein results in increased sulfation of and results in decreased activity of the compound (PMID 17293380)
- the compound binds to and results in increased activity of THRA protein (PMID 33049310)
- the compound binds to and results in increased activity of THRB protein (PMID 33049310)
- the compound inhibits the reaction [nickel chloride results in increased expression of TLR4 mRNA] (PMID 30016632)
- the compound inhibits the reaction [nickel chloride results in increased expression of TLR4 protein] (PMID 30016632)
- the compound inhibits the reaction [[Calcimycin co-treated with Tetradecanoylphorbol Acetate] results in increased expression of TNF mRNA] (PMID 21515303)
- the compound inhibits the reaction [[Calcimycin co-treated with Tetradecanoylphorbol Acetate] results in increased secretion of TNF protein] (PMID 21515303)
- the compound inhibits the reaction [Lipopolysaccharides results in increased expression of TNF mRNA] (PMID 34774662)
- the compound inhibits the reaction [nickel chloride results in increased expression of TNF protein] (PMID 30016632)
- the compound inhibits the reaction [TNF protein results in increased expression of VCAM1 protein] (PMID 16987811)
- [Cisplatin co-treated with the compound] results in increased expression of TNFRSF10B protein (PMID 25770930)
- the compound results in increased phosphorylation of and affects the localization of TP53 protein (PMID 25770930)
- [Cisplatin co-treated with the compound] affects the localization of TP53 protein (PMID 25770930)
- [Cisplatin co-treated with the compound] results in increased phosphorylation of and results in increased expression of TP53 protein (PMID 25770930)
- U 0126 inhibits the reaction [[Cisplatin co-treated with the compound] affects the localization of TP53 protein] (PMID 25770930)
- U 0126 inhibits the reaction [[Cisplatin co-treated with the compound] results in increased phosphorylation of TP53 protein] (PMID 25770930)
- 2-(2-amino-3-methoxyphenyl)-4H-1-benzopyran-4-one inhibits the reaction [the compound results in increased expression of UGT1A1 mRNA] (PMID 17256720)
- the compound promotes the reaction [UGT1A1 protein affects the glucuronidation of Bilirubin] (PMID 10950852)
- the compound promotes the reaction [UGT1A1 protein affects the glucuronidation of Ethinyl Estradiol] (PMID 10950852)
- the compound promotes the reaction [UGT1A1 protein results in increased glucuronidation of Bilirubin] (PMID 17599282)
- the compound promotes the reaction [UGT1A1 protein results in increased glucuronidation of Quercetin] (PMID 11442279)
- pyrazolanthrone inhibits the reaction [the compound results in increased expression of UGT1A1 mRNA] (PMID 17256720)
- SB 203580 inhibits the reaction [the compound results in increased expression of UGT1A1 mRNA] (PMID 17256720)
- U 0126 inhibits the reaction [the compound results in increased expression of UGT1A1 mRNA] (PMID 17256720)
- UGT1A1 protein affects the glucuronidation of the compound (PMID 10950852)
- UGT1A1 protein results in increased glucuronidation of the compound (PMID 14557274)
- UGT1A10 protein results in increased glucuronidation of the compound (PMID 14557274)
- UGT1A6 protein affects the glucuronidation of the compound (PMID 10950852)
- UGT1A7 protein results in increased glucuronidation of the compound (PMID 14557274)
- UGT1A8 protein results in increased glucuronidation of the compound (PMID 14557274)
- UGT1A9 protein affects the glucuronidation of the compound (PMID 10950852)
- UGT1A9 protein results in increased glucuronidation of the compound (PMID 14557274)
- UGT2B15 protein results in increased metabolism of the compound (PMID 7835232)

Effects on cell and tissue processes:
- the compound inhibits the reaction [Topotecan results in increased apoptotic DNA fragmentation], in Caco-2 Cells (PMID 20457140)
- the compound inhibits the reaction [Topotecan results in increased apoptotic process], in Caco-2 Cells (PMID 20457140)
- the compound results in increased apoptotic process, in Brain, Cell Line, Tumor (PMID 26408079)
- [Cisplatin co-treated with the compound] results in increased apoptotic process, in Hep G2 Cells (PMID 25770930)
- the compound results in decreased cell cycle, in Caco-2 Cells (PMID 20457140)
- the compound results in increased cell death, in Hep G2 Cells (PMID 25770930)
- the compound results in increased cell death, in Prostate, Cell Line, Tumor (PMID 18455702)
- [the compound results in increased susceptibility to Arsenic Trioxide] which results in increased cell death, in Brain, Neuroglia, Cell Line, Tumor (PMID 28458011)
- the compound inhibits the reaction [Butyrates results in increased cell differentiation], in Caco-2 Cells (PMID 20457140)
- the compound inhibits the reaction [AKT1 protein results in increased cell migration], in Breast, Cell Line, Tumor (PMID 24122885)
- the compound inhibits the reaction [nickel chloride results in increased cell migration], in A549 Cells (PMID 30016632)
- the compound inhibits the reaction [nickel chloride results in increased cell migration], in Lung, Cell Line, Tumor (PMID 30016632)
- the compound results in decreased cell migration, in Brain, Cell Line, Tumor (PMID 26408079)
- the compound results in decreased cell migration, in Breast, Cell Line, Tumor (PMID 24122885)
- the compound results in decreased cell population proliferation, in K562 Cells (PMID 25058688)
- the compound results in increased cell population proliferation, in MCF-7 Cells (PMID 24213142)
- Fulvestrant inhibits the reaction [the compound results in increased cell population proliferation], in MCF-7 Cells (PMID 24213142)
- the compound inhibits the reaction [Aluminum Chloride results in decreased cellular metabolic process], in Neurons, Cell Line, Tumor (PMID 34774662)
- the compound results in decreased cellular metabolic process, in Skin, Cell Line, Tumor (PMID 30578657)
- the compound results in increased cellular response to arsenic-containing substance, in Brain, Neuroglia, Cell Line, Tumor (PMID 28458011)
- the compound results in increased erythrocyte differentiation, in K562 Cells (PMID 25058688)
- [the compound results in increased susceptibility to Arsenic Trioxide] which results in decreased glutathione biosynthetic process, in Brain, Neuroglia, Cell Line, Tumor (PMID 28458011)
- the compound results in increased mesenchymal to epithelial transition, in Breast, Cell Line, Tumor (PMID 24122885)
- the compound inhibits the reaction [Aluminum Chloride results in increased necrotic cell death], in Neurons, Cell Line, Tumor (PMID 34774662)
- the compound results in decreased positive regulation of glucose import, in MCF-7 Cells (PMID 25719685)
- [the compound results in decreased positive regulation of glucose import] which results in decreased uptake of Deoxyglucose, in MCF-7 Cells (PMID 25719685)
- the compound inhibits the reaction [IL1B protein results in increased prostaglandin biosynthetic process], in Caco-2 Cells (PMID 24134915)
- the compound inhibits the reaction [[Methionine deficiency co-treated with Choline deficiency] results in increased protein kinase C activity], in Hep G2 Cells (PMID 32220030)
- the compound results in decreased protein kinase C activity, in Hep G2 Cells (PMID 32220030)
- the compound inhibits the reaction [[[Aluminum Chloride co-treated with Hydrogen Peroxide] affects reactive oxygen species metabolic process] which results in increased abundance of Reactive Oxygen Species], in Neurons, Cell Line, Tumor (PMID 34774662)
- the compound inhibits the reaction [[Hydrogen Peroxide affects reactive oxygen species metabolic process] which results in increased abundance of Reactive Oxygen Species], in Neurons, Cell Line, Tumor (PMID 34774662)
- the compound inhibits the reaction [[Lipopolysaccharides affects reactive oxygen species metabolic process] which results in increased abundance of Reactive Oxygen Species], in THP-1 Cells, Microglia (PMID 34774662)
- the compound inhibits the reaction [[tert-Butylhydroperoxide affects reactive oxygen species metabolic process] which results in increased abundance of Reactive Oxygen Species], in Neurons, Cell Line, Tumor (PMID 34774662)
- the compound inhibits the reaction [[tert-Butylhydroperoxide affects reactive oxygen species metabolic process] which results in increased abundance of Reactive Oxygen Species], in THP-1 Cells, Microglia (PMID 34774662)
- the compound inhibits the reaction [[Hydrogen Peroxide affects triglyceride transport] which results in decreased secretion of Triglycerides], in Hep G2 Cells (PMID 32220030)
- the compound results in decreased wound healing, spreading of cells, in Skin, Cell Line, Tumor (PMID 30578657)
- the compound results in decreased xenobiotic export from cell, in Brain, Neuroglia, Cell Line, Tumor (PMID 28458011)
- [the compound results in decreased xenobiotic export from cell] which results in decreased export of Arsenic, in Brain, Neuroglia, Cell Line, Tumor (PMID 28458011)

Compound: chrysin (MeSH C043561)
